An enzyme

Reaction:
tert-butyl alcohol + NADPH + H+ + O2 = 2-methylpropane-1,2-diol + NADP+ + H2O

Reactions in KEGG:
tert-Butyl alcohol + NADPH + H+ + Oxygen <=> 2-Methylpropane-1,2-diol + NADP+ + H2O (R11447)

Substrates:
tert-butyl alcohol; NADPH; H+; O2

Products:
2-methylpropane-1,2-diol; NADP+; H2O

Name of this enzyme: tert-butyl alcohol monooxygenase
EC 1.14.13.229
Class: Oxidoreductases > Acting on paired donors, with incorporation or reduction of molecular oxygen > With NADH or NADPH as one donor, and incorporation of one atom of oxygen into the other donor
Systematic name: tert-butyl alcohol,NADPH:oxygen oxidoreductase
Also called: mdpJK (gene names); tert-butanol monooxygenase

Comment:
The enzyme, characterized from the bacterium Aquincola tertiaricarbonis, is a Rieske nonheme mononuclear iron oxygenase. It can also act, with lower efficiency, on propan-2-ol, converting it to propane-1,2-diol. Depending on the substrate, the enzyme also catalyses EC 1.14.19.48, tert-amyl alcohol desaturase.

Orthologs:
tert-butyl alcohol monooxygenase / tert-amyl alcohol desaturase (mdpJ, K21323)

History:
EC 1.14.13.229 created 2016

References:
Schafer et al. Growth of Aquincola tertiaricarbonis L108 on tert-butyl alcohol leads to the induction of a phthalate dioxygenase-related protein and its associated oxidoreductase subunit. Eng Life Sci 7:512-519 (2007)
Schuster J et al. Bacterial degradation of tert-amyl alcohol proceeds via hemiterpene 2-methyl-3-buten-2-ol by employing the tertiary alcohol desaturase function of the Rieske nonheme mononuclear iron oxygenase MdpJ. J Bacteriol 194:972-81 (2012) PMID:22194447
